Complex: High-throughput cluster 108
Organism: Saccharomyces cerevisiae S288C
Source: YHTP2008, clusters from affinity purification and mass spectrometry

Subunits:
DCP1
DCP2
EDC3
YBR094W

Related known complex: Decapping Enzyme Complex